A pathway in Homo sapiens.

Interactions:
- (IFNγ (IFNG), Liposaccharides, PGE2, IFNβ (IFNB1), TNF, TGFβ, AhR, TLR 4 (TLR4), IL-1R (IL1R2)) stimulates IDO1 (PMID 31954874)
- IDO1 -> Depletion of cytosolic tryptophan (dashed line; PMID 31954874)
- Depletion of cytosolic tryptophan stimulates GCN2 (EIF2AK4) (PMID 31954874, 31736978)
- GCN2 (EIF2AK4) -| eIF-2alpha (EIF2AK1) + Cell cycle arrest
- IFNγ (IFNG) stimulates IDO2 (PMID 31790802)
- IFNγ (IFNG) -> BH4 (PMID 20811799)
- Tryptophan -> [Serotonin/Melatonin Pathway]
- Tryptophan -> Depletion of cytosolic tryptophan (dashed line; PMID 31736978)
- Tryptophan => N-Formylkynurenine (catalysed by TDO (TDO2), IDO1, IDO2; PMID 31954874)
- [Serotonin/Melatonin Pathway] => Melatonin
- [Serotonin/Melatonin Pathway] -> Reduction of ROS (dashed line)
- Melatonin -> [JNK Signaling Pathway] (PMID 28118532)
- [JNK Signaling Pathway] stimulates FOXO1 (PMID 28118532)
- FOXO1 binds IDO1 promoter (PMID 28118532)
- IDO1 promoter is linked to IDO1 (PMID 28118532)
- N-Formylkynurenine => Kynurenic acid (catalysed by KAT (AADAT))
- N-Formylkynurenine => Kynurenine (catalysed by AFMID; PMID 31954874)
- N-Formylkynurenine => Anthranilic acid (catalysed by Kynureninase)
- Kynurenine binds AhR (PMID 31954874, 31790802, 31736978)
- Kynurenine stimulates p53 (TP53) (PMID 31812582)
- Kynurenine -| miR-210-3p (PMID 31790802)
- Kynurenine stimulates miR-493-5p (PMID 31790802)
- Kynurenine is linked to other miRNAs (PMID 31790802)
- Kynurenine => 3-HK (catalysed by KMO)
- AhR is linked to [AhR Signaling Pathway] (PMID 31812582)
- [AhR Signaling Pathway] -| Autophagy (PMID 31812582)
- [AhR Signaling Pathway] stimulates Oxidative stress (PMID 31812582)
- p53 (TP53) stimulates p21 (CDKN1A) (PMID 31812582)
- p21 (CDKN1A) => Senescence (PMID 31812582)
- miR-210-3p -> Protection against ROS (PMID 31790802)
- miR-210-3p -| Apoptosis (PMID 31790802)
- miR-493-5p -| KLF5
- KLF5 stimulates Apoptosis (PMID 31790802)
- KLF5 -| Cell differentiation (PMID 31790802)
- KLF5 -| Cell proliferation (PMID 31790802)
- other miRNAs is linked to Glutathionine metabolism
- Glutathionine metabolism -> Reduction of ROS (dashed line)
- 3-HK => Xanthurenic acid (catalysed by KAT (AADAT))
- 3-HK => 3-HAA (catalysed by Kynureninase)
- 3-HK stimulates Arachidonic acid metabolism; Lipid peroxidation (dashed line; PMID 20811799)
- Xanthurenic acid -> BH4 (PMID 31616242)
- 3-HAA => Cinnavalininate
- 3-HAA => ACMSA (catalysed by 3-HAO (HAAO))
- 3-HAA stimulates Arachidonic acid metabolism; Lipid peroxidation (dashed line; PMID 20811799)
- ACMSA => Quinolinic acid
- ACMSA => AMSA (catalysed by ACMSD)
- Quinolinic acid stimulates NOS (NOS1) (PMID 20811799)
- Quinolinic acid stimulates Arachidonic acid metabolism; Lipid peroxidation (dashed line; PMID 20811799)
- Quinolinic acid => NAMN (catalysed by QPRT)
- NAMN => NAAD
- NAAD => NAD+
- NAD+ is linked to change in NAD+/NADH
- NAD+ -> ([TCA Cycle], [Glycolysis]) (dashed line)
- AMSA => Picolinic acid
- AMSA => glutaryl-coA
- Picolinic acid stimulates NOS (NOS1) (PMID 20811799)
- Picolinic acid stimulates Arachidonic acid metabolism; Lipid peroxidation (dashed line; PMID 20811799)
- glutaryl-coA => Glutaconyl-CoA
- Glutaconyl-CoA => Crotonyl-CoA
- Crotonyl-CoA => (S)-3-hydroxy- butanoyl-CoA
- (S)-3-hydroxy- butanoyl-CoA => acetoacetyl-CoA
- acetoacetyl-CoA => Acetyl-CoA
- Acetyl-CoA -> ([TCA Cycle], [Glycolysis])
- Acetyl-CoA => Coenzyme A
- Anthranilic acid => 3-HAA
- (BH4, NOS (NOS1)) -> Inflammation (dashed line; PMID 31616242)
- Arachidonic acid metabolism stimulates Inflammation (PMID 20811799)
- Fatty Acid Oxidation stimulates QPRT (PMID 31676443)

Genes and proteins (26): KMO, miR-210-3p, IFNG, IDO1, EIF2AK1, HAAO, NOS1, CAT, TP53, ACMSD, FOXO1, miR-493-5p, TDO2, KYNU, KLF5, CDKN1A, AFMID, QPRT, AADAT, IDO2, IFNB1, TNF, AHR, TLR4, IL1R2, EIF2AK4

Metabolites: BH4, Glutaconyl-CoA, ACMSA, NAAD, Anthranilic acid, Kynurenic acid, Coenzyme A, 3-HK, Cinnavalininate, glutaryl-coA, Kynurenine, 3-HAA, Picolinic acid, AMSA, acetoacetyl-CoA, NAMN, Melatonin, NAD+, N-Formylkynurenine, Xanthurenic acid, Acetyl-CoA, PGE2, Crotonyl-CoA, Tryptophan, Quinolinic acid, (S)-3-hydroxy- butanoyl-CoA

This is the pathway: Kynurenine pathway and links to cell senescence
Organism: Homo sapiens. WikiPathways WP5044.
Classified as: cellular senescence pathway; kynurenine metabolic pathway

Most studies were done on C. elegans and mice or in vitro on human/ mouse cells

The kynurenine pathway is the major path for Tryptophan (Trp) breakdown (Castro-Portuguez & Sutphin, 2020; Dalton et al.,2020; Kondrikov et al., 2020; Li, Oxenkrug & Yang, 2017; Lindquist et al., 2020; Lugo-Huitron et al., 2013; Oxenkrug, 2011; Platten et al., 2019; Savitz, 2019; Soegdrageret al., 2019; Tan & Guillemin, 2019). The kynurenine (Kyn)/Trp ratio is proposed to be an accurate indicator of biological age as well as an indicator of risk for age-related diseases (Castro-Portuguez & Sutphin, 2020;  Li et al., 2017; Lindquist et al., 2020; Oxenkrug, 2011; Platten et al., 2019; Savitz, 2019; Soegdrageret al., 2019). 
 
The first and also rate-limiting enzymes that determine rate of Trp conversion into N-formylkynurenine and further on into Kyn are tryptophan-2,3-dioxygenase (TDO) and indoleamine-2,3-dioxygenase (IDO), out of which the IDO isoform IDO1 is the most important (Castro-Portuguez & Sutphin, 2020; Dalton et al.,2020;  Li et al., 2017; Lindquist et al., 2020; Lugo-Huitron et al., 2013; Minhas et al., 2018; Oxenkrug, 2011; Platten et al., 2019; Savitz, 2019; Soegdrageret al., 2019; Tan & Guillemin, 2019). This catalytic enzyme is activated by pro-inflammatory cytokines such as interleukins, interferons gamma and beta or the aryl hydrocarbon receptor (AhR) (Castro-Portuguez & Sutphin, 2020; Dalton et al.,2020; Kondrikov et al., 2020; Li et al., 2017; Lindquist et al., 2020; Lugo-Huitron et al., 2013; Oxenkrug, 2011; Platten et al., 2019; Savitz, 2019; Soegdrageret al., 2019; Tan & Guillemin, 2019). 
 
Next, N-formylkynurenine is converted either into kynurenic acid by a kynurenine aminotransferase (KAT), anthranilic acid by kynureninase or, into Kyn by formidase (AFMID) (Castro-Portuguez & Sutphin, 2020). Kyn can alter the regulation of cell cycle and proliferation and induce oxidative stress through by inducing the transcription of multiple miRNAs (Dalton et al., 2020),  activating the p53/p21 pathway (Kondrikov et al., 2020) and  binding to AhR, resulting in a positive feedback loop, while further promoting oxidative stress (Castro-Portuguez & Sutphin, Dalton et al., 2020; 2020, Kondrikov et al., 2020). 
 
Kyn is further converted into 3-hydroxykynurenine (3HK) by kynurenine monooxygenase (KMO), then Kynureninase converts 3HK into 3-hydroxyanthranilic acid (3HAA) and then into 2-amino-3-carboxymuconate-6-semialdehyde (ACMSA) (Castro-Portuguez & Sutphin, 2020, Lindquist et al., 2020; Lugo-Huitron et al., 2013; Platten et al., 2019; Savitz, 2019; Tan & Guillemin, 2019). 3-HK can alternatively be converted into xanthurenic acid, a metabolite that modulates the tetrahydrobiopterin (BH4) pathway,(Tan & Guillemin, 2019). 3HAA can be converted either into quinolinic acid and from there enter the de novo NAD synthesis due to the enzymatic action of nicotinate-nucleotide pyrophosphorylase (QPRT), or it can be converted into 2-aminomuconate-6-semialdehyde (AMSA) which can be converted into glutaryl-CoA and enter the TCA cycle and glycolysis (Castro-Portuguez & Sutphin, 2020; Lindquist et al., 2020; Lugo-Huitron et al., 2013; Platten et al., 2019; Savitz, 2019; Tan & Guillemin, 2019). 

Kynurenine Pathway Library (https://enamine.net/hit-finding/focused-libraries/view-all/immuno-oncology-library/kynurenine-pathway-library) was also used as a reference for this pathway.

Linked pathways: Serotonin/Melatonin Pathway; NAD de novo Synthesis; AhR Signaling Pathway; TCA Cycle; JNK Signaling Pathway; Glycolysis
Diagram labels: Central Kynurenine Pathway; 99%
Notes on components:
- KMO: Mitochondral-associated enzyme
- TGFβ: P01137; P10600; P61812
- AhR: mice stem cells used
Literature for components:
- KMO: PMID 31954874
- miR-210-3p: PMID 31790802
- IFNγ (IFNG): PMID 31954874, 31676443, 20811799
- NAD+: PMID 31954874
- AFMID: PMID 31954874
- AhR: PMID 31812582
- TLR 4 (TLR4): PMID 31954874, 20811799
- IL-1R (IL1R2): PMID 31954874, 20811799, 30980044, 31736978
References:
- Dalton S et al. (2020) Accumulation of kynurenine elevates oxidative stress and alters microRNA profile in human bone marrow stromal cells. Exp Gerontol. PMID 31790802
- Lindquist C et al. (2020) Increased fatty acid oxidation and mitochondrial proliferation in liver are associated with increased plasma kynurenine metabolites and nicotinamide levels in normolipidemic and carnitine-depleted rats. Biochim Biophys Acta Mol Cell Biol Lipids. PMID 31676443
- Castro-Portuguez R et al. (2020) Kynurenine pathway, NAD + synthesis, and mitochondrial function: Targeting tryptophan metabolism to promote longevity and healthspan Exp Gerontol. PMID 31954874
- Denise Slenter Tryptophan catabolism leading to NAD+ production (Homo sapiens) https://www.wikipathways.org/index.php/Pathway:WP4210. WikiPathways WP4210
- Kondrikov D et al. (2020) Kynurenine inhibits autophagy and promotes senescence in aged bone marrow mesenchymal stem cells through the aryl hydrocarbon receptor pathway. Exp Gerontol. PMID 31812582
- Alicia Usategui et al. (2020) Role of tryptophan metabolism on senescent synovial fibroblasts https://www.jimmunol.org/content/204/1_Supplement/79.14; Role of tryptophan metabolism on senescent synovial fibroblasts; 2020; The Journal of Immunology. DOI 10.4049/jimmunol.204.Supp.79.14
- Oxenkrug GF (2011) Interferon-gamma-inducible kynurenines/pteridines inflammation cascade: implications for aging and aging-associated psychiatric and medical disorders. J Neural Transm (Vienna). PMID 20811799
- Tan VX et al. (2019) Kynurenine Pathway Metabolites as Biomarkers for Amyotrophic Lateral Sclerosis. Front Neurosci. PMID 31616242
- Sorgdrager FJH et al. . PMID 31736978
- Tryptophan metabolism, map00380 https://www.genome.jp/dbget-bin/www_bget?pathway:map00380. KEGG Pathway map00380
- Savitz J (2020) The kynurenine pathway: a finger inevery pie. Mol Psychiatry. PMID 30980044
- (2017) Regulating the balance between the kynurenine and serotonin pathways of tryptophan metabolism FEBS J.. PMID 28118532